MIBiG BGC0000299: alterochromide A, bromoalterochromide A, dibromoalterochromide A, alterochromide B and 12 more

Organism: Pseudoalteromonas piscicida JCM 20779 (NCBI taxon 1279016)
Biosynthetic class: NRPS, Type I
Locus: MIBIG.BGC0000299.1
Annotation: completeness unknown, quality questionable, entry retired (Duplicate of BGC0000314).

Compounds
alterochromide A: C38H51N7O10, 765.3697 Da; SMILES C[C@H](CC)[C@@H]1NC([C@@H](NC([C@@H](NC([C@H](C(C)C)NC([C@H]([C@H](OC1=O)C)NC(/C=C/C=C/C=C/C=C/C2=CC=C(C=C2)O)=O)=O)=O)CC(N)=O)=O)CC(N)=O)=O
bromoalterochromide A: C38H50BrN7O10, 843.2803 Da; SMILES CCC(C)C1NC(=O)C(CC(N)=O)NC(=O)C(CC(N)=O)NC(=O)C(NC(=O)C(NC(=O)\C=C\C=C\C=C\C=C\C2=CC=C(O)C(Br)=C2)C(C)OC1=O)C(C)C; database ids npatlas:NPA08432
dibromoalterochromide A: C38H49Br2N7O10, 921.1908 Da; SMILES C[C@H](CC)[C@@H]1NC([C@@H](NC([C@@H](NC([C@H](C(C)C)NC([C@H]([C@H](OC1=O)C)NC(/C=C/C=C/C=C/C=C/C2=CC(Br)=C(C(Br)=C2)O)=O)=O)=O)CC(N)=O)=O)CC(N)=O)=O
alterochromide B: C40H53N7O10, 791.3854 Da; SMILES C[C@H](CC)[C@@H]1NC([C@@H](NC([C@@H](NC([C@H](C(C)C)NC([C@H]([C@H](OC1=O)C)NC(/C=C/C=C/C=C/C=C/C=C/C2=CC=C(C=C2)O)=O)=O)=O)CC(N)=O)=O)CC(N)=O)=O
bromoalterochromide B: C40H52BrN7O10, 869.2959 Da; SMILES C[C@H](CC)[C@@H]1NC([C@@H](NC([C@@H](NC([C@H](C(C)C)NC([C@H]([C@H](OC1=O)C)NC(/C=C/C=C/C=C/C=C/C=C/C2=CC=C(C(Br)=C2)O)=O)=O)=O)CC(N)=O)=O)CC(N)=O)=O
dibromoalterochromide B: C40H51Br2N7O10, 947.2064 Da; SMILES C[C@H](CC)[C@@H]1NC([C@@H](NC([C@@H](NC([C@H](C(C)C)NC([C@H]([C@H](OC1=O)C)NC(/C=C/C=C/C=C/C=C/C=C/C2=CC(Br)=C(C(Br)=C2)O)=O)=O)=O)CC(N)=O)=O)CC(N)=O)=O
alterochromide A': C38H51N7O10, 765.3697 Da; SMILES O=C([C@@H](NC([C@@H](NC([C@H](C(C)C)NC([C@H]([C@H](OC1=O)C)NC(/C=C/C=C/C=C/C=C/C2=CC=C(C=C2)O)=O)=O)=O)CC(N)=O)=O)CC(N)=O)N[C@H]1CC(C)C
bromoalterochromide A': C38H50BrN7O10, 843.2803 Da; SMILES CC(C)CC1NC(=O)C(CC(N)=O)NC(=O)C(CC(N)=O)NC(=O)C(NC(=O)C(NC(=O)\C=C\C=C\C=C\C=C\C2=CC=C(O)C(Br)=C2)C(C)OC1=O)C(C)C; database ids npatlas:NPA05881
dibromoalterochromide A': C38H49Br2N7O10, 921.1908 Da; SMILES O=C([C@@H](NC([C@@H](NC([C@H](C(C)C)NC([C@H]([C@H](OC1=O)C)NC(/C=C/C=C/C=C/C=C/C2=CC(Br)=C(C(Br)=C2)O)=O)=O)=O)CC(N)=O)=O)CC(N)=O)N[C@H]1CC(C)C
alterochromide B': C40H53N7O10, 791.3854 Da; SMILES O=C([C@@H](NC([C@@H](NC([C@H](C(C)C)NC([C@H]([C@H](OC1=O)C)NC(/C=C/C=C/C=C/C=C/C=C/C2=CC=C(C=C2)O)=O)=O)=O)CC(N)=O)=O)CC(N)=O)N[C@H]1CC(C)C
bromoalterochromide B': C40H52BrN7O10, 869.2959 Da; SMILES O=C([C@@H](NC([C@@H](NC([C@H](C(C)C)NC([C@H]([C@H](OC1=O)C)NC(/C=C/C=C/C=C/C=C/C=C/C2=CC=C(C(Br)=C2)O)=O)=O)=O)CC(N)=O)=O)CC(N)=O)N[C@H]1CC(C)C
dibromoalterochromide B': C40H51Br2N7O10, 947.2064 Da; SMILES O=C([C@@H](NC([C@@H](NC([C@H](C(C)C)NC([C@H]([C@H](OC1=O)C)NC(/C=C/C=C/C=C/C=C/C=C/C2=CC(Br)=C(C(Br)=C2)O)=O)=O)=O)CC(N)=O)=O)CC(N)=O)N[C@H]1CC(C)C
alterochromide A'': C37H49N7O10, 751.3541 Da; SMILES CC(C)[C@@H]1NC([C@@H](NC([C@@H](NC([C@H](C(C)C)NC([C@H]([C@H](OC1=O)C)NC(/C=C/C=C/C=C/C=C/C2=CC=C(C=C2)O)=O)=O)=O)CC(N)=O)=O)CC(N)=O)=O
bromoalterochromide A'': C37H48BrN7O10, 829.2646 Da; SMILES CC(C)[C@@H]1NC([C@@H](NC([C@@H](NC([C@H](C(C)C)NC([C@H]([C@H](OC1=O)C)NC(/C=C/C=C/C=C/C=C/C2=CC=C(C(Br)=C2)O)=O)=O)=O)CC(N)=O)=O)CC(N)=O)=O
alterochromide B'': C39H51N7O10, 777.3697 Da; SMILES CC(C)[C@@H]1NC([C@@H](NC([C@@H](NC([C@H](C(C)C)NC([C@H]([C@H](OC1=O)C)NC(/C=C/C=C/C=C/C=C/C=C/C2=CC=C(C=C2)O)=O)=O)=O)CC(N)=O)=O)CC(N)=O)=O
bromoalterochromide B'': C39H50BrN7O10, 855.2803 Da; SMILES CC(C)[C@@H]1NC([C@@H](NC([C@@H](NC([C@H](C(C)C)NC([C@H]([C@H](OC1=O)C)NC(/C=C/C=C/C=C/C=C/C=C/C2=CC=C(C(Br)=C2)O)=O)=O)=O)CC(N)=O)=O)CC(N)=O)=O

Genes, in cluster order
PPIS_02966 (ERG36762.1; 1248 aa, - strand): hypothetical protein
PPIS_02971 (ERG36763.1; 338 aa, - strand): aspartate-semialdehyde dehydrogenase
PPIS_02976 (ERG36764.1; 374 aa, - strand): erythronate-4-phosphate dehydrogenase. predicted role: biosynthetic, additional
PPIS_02981 (ERG36765.1; 106 aa, - strand): hypothetical protein
fadE (PPIS_02986, ERG36766.1; 817 aa, + strand): acyl-CoA dehydrogenase. predicted role: biosynthetic, additional; domains Acyl-CoA_dh_N, Acyl-CoA_dh_M, Acyl-CoA_dh_1
PPIS_02991 (ERG36767.1; 752 aa, - strand): hypothetical protein
PPIS_02996 (ERG36768.1; 655 aa, + strand): transcriptional regulator
PPIS_03001 (ERG36769.1; 357 aa, - strand): hypothetical protein
PPIS_03006 (ERG36770.1; 197 aa, - strand): ABC transporter ATP-binding protein. predicted role: transport
PPIS_03011 (ERG36771.1; 219 aa, + strand): hypothetical protein
PPIS_03016 (ERG36772.1; 539 aa, + strand): histidine ammonia-lyase
PPIS_03021 (ERG36773.1; 97 aa, + strand): hypothetical protein. predicted role: biosynthetic, additional; domain order PP-binding
PPIS_03026 (ERG36774.1; 498 aa, + strand): AMP-dependent synthetase and ligase. predicted role: biosynthetic; domain order AMP-binding
PPIS_03031 (ERG36775.1; 727 aa, + strand): 3-oxoacyl-ACP synthase. predicted role: biosynthetic; domain order PKS_KS(Iterative-KS)
PPIS_03036 (ERG36776.1; 255 aa, + strand): ABC transporter ATPase. predicted role: transport
PPIS_03041 (ERG36777.1; 371 aa, + strand): ABC transporter permease, ABC-2 family protein. predicted role: transport
PPIS_03046 (ERG36778.1; 132 aa, + strand): 3-hydroxyacyl-ACP dehydratase. predicted role: biosynthetic, additional
PPIS_03051 (ERG36779.1; 243 aa, + strand): 3-oxoacyl-[acyl-carrier-protein] reductase FabG. predicted role: biosynthetic, additional; domain order PKS_KR
PPIS_03056 (ERG36780.1; 235 aa, + strand): hypothetical protein
PPIS_03061 (ERG36781.1; 251 aa, + strand): thioesterase. predicted role: biosynthetic, additional; domain order Thioesterase
PPIS_03066 (ERG36782.1; 1517 aa, + strand): Ornithine racemase. predicted role: biosynthetic; domain order Condensation_LCL - AMP-binding - PCP - Epimerization
PPIS_03071 (ERG36783.1; 2403 aa, + strand): phenylalanine racemase. predicted role: biosynthetic; domain order Condensation_DCL - AMP-binding - PCP - Epimerization - TIGR01720 - Condensation_DCL - AMP-binding

Assembly line
Modules named Unk have no recorded position, so they may be out of order or listed twice.
Module Unk01 on ATD05719.1 (NRPS type1): adenylation selecting asparagine [Structure-based inference [doi:10.1021/sb500280q]]
Module Unk02 on ATD05719.1 (NRPS type1): adenylation selecting isoleucine, leucine, valine [Structure-based inference [doi:10.1021/sb500280q]]
Module Unk03 on ATD05720.1 (NRPS type1): adenylation selecting valine [Structure-based inference [doi:10.1021/sb500280q]]
Module Unk04 on ATD05720.1 (NRPS type1): adenylation selecting asparagine [Structure-based inference [doi:10.1021/sb500280q]]
Module Unk05 on PPIS_03066 (NRPS type1): adenylation selecting threonine
Module Unk06 on PPIS_03071 (NRPS type1): adenylation selecting valine
Module Unk07 on PPIS_03071 (NRPS type1): adenylation selecting asparagine

References: PMID 25140825, doi:10.1021/sb500280q

See also: BGC0000314